Reaction: UDP-D-glucose + Etoposide <-> UDP + Etoposide beta-D-glucoside (SABIO-RK)

Arabidopsis thaliana: Hexosyltransferases (EC 2.4.1), UGT71C1 (O82381). Source: Substrate specificities of family 1 UGTs gained by domain swapping (PMID 19261311).
  UDP-D-glucose + Etoposide => Etoposide beta-D-glucoside + UDP
Arabidopsis thaliana: Hexosyltransferases (EC 2.4.1), UGT71C1 (O82381), UGT71C2 (O82382). Source: Substrate specificities of family 1 UGTs gained by domain swapping (PMID 19261311).
  UDP-D-glucose + Etoposide => Etoposide beta-D-glucoside + UDP
  UDP-D-glucose + Etoposide => UDP + Etoposide beta-D-glucoside
Arabidopsis thaliana: Hexosyltransferases (EC 2.4.1), UGT71C1 (O82381), UGT71E1 (Q6VAB2). Source: Substrate specificities of family 1 UGTs gained by domain swapping (PMID 19261311).
  UDP-D-glucose + Etoposide => UDP + Etoposide beta-D-glucoside
Arabidopsis thaliana: Hexosyltransferases (EC 2.4.1), UGT71C2 (O82382). Source: Substrate specificities of family 1 UGTs gained by domain swapping (PMID 19261311).
  Etoposide + UDP-D-glucose => UDP + Etoposide beta-D-glucoside
Arabidopsis thaliana: Hexosyltransferases (EC 2.4.1), UGT71C2 (O82382), UGT71E1 (Q6VAB2). Source: Substrate specificities of family 1 UGTs gained by domain swapping (PMID 19261311).
  UDP-D-glucose + Etoposide => Etoposide beta-D-glucoside + UDP
Stevia rebaudiana: Hexosyltransferases (EC 2.4.1), UGT71E1 (Q6VAB2). Source: Substrate specificities of family 1 UGTs gained by domain swapping (PMID 19261311).
  UDP-D-glucose + Etoposide => UDP + Etoposide beta-D-glucoside
Stevia rebaudiana: Hexosyltransferases (EC 2.4.1), UGT71E1 (Q6VAB2), UGT71C1 (O82381). Source: Substrate specificities of family 1 UGTs gained by domain swapping (PMID 19261311).
  Etoposide + UDP-D-glucose => UDP + Etoposide beta-D-glucoside